Lck-interacting transmembrane adapter 1 (gene LIME1, UniProt Q9H400, HMDBP07775, locus 20q13.3); also called Lck-interacting membrane protein, Lck-interacting molecule

Organism: Homo sapiens
Location: Cell membrane; Single-pass type III membrane protein
Specific function: Involved in BCR (B-cell antigen receptor)-mediated signaling in B-cells and TCR (T-cell antigen receptor)-mediated T- cell signaling in T-cells. In absence of TCR signaling, may be involved in CD4-mediated inhibition of T-cell activation. Couples activation of these receptors and their associated kinases with distal intracellular events such as calcium mobilization or MAPK activation through the recruitment of PLCG2, GRB2, GRAP2, and other signaling molecules

Associated metabolites
Calcium

References
PMID 14702039, PMID 15489334, PMID 11780052, PMID 18083107, PMID 15498874, PMID 14610046, PMID 14610044, PMID 16160011